A tailoring enzyme of natural product biosynthesis.

Organism: Streptomyces avermitilis MA-4680 = NBRC 14893
Cluster: pentalenolactone (MIBiG BGC0000678)

Reaction 1: oxidation
  C[C@@H]1C(=O)C[C@H]2C(C(=O)O)=CC3CC(C)(C)C[C@]312 => C[C@@H]1C(=O)OC[C@H]2C(C(=O)O)=CC3CC(C)(C)C[C@]312 [intermediate]
  reaction SMARTS: [#6:14]-[#6@@H:12]1-[#6:13](=[O:19])-[#6:11]-[#6@H:8]2-[#6:7](=[#6:6]-[#6:3]3-[#6:2][C@:1]([#6:10])([#6:9])[#6:4][C@:5]123)-[#6:15](-[#8:16])=[O:17]>>[#6:14]-[#6@@H:12]1-[#6:13](=[O:19])-[#8:20]-[#6:11]-[#6@H:8]2-[#6:7](=[#6:6]-[#6:3]3-[#6:2][C@@:1]([#6:9])([#6:10])[#6:4][C@:5]123)-[#6:15](-[#8:16])=[O:17] |r,c:6,27,@:29,@@:10|
  evidence: Knock-out studies; doi:10.1021/bi1019786

References: doi:10.1021/bi060419n

The enzyme is ptlE, Baeyer-Villiger monooxygenase (MITE MITE0000065; uniprot Q82IY8, genpept BAC70705.1).